MNXR194523: reaction in the MetaNetX namespace

Reaction: L-alanine (MNXM1105732) + 4-(2-aminophenyl)-2,4-dioxobutanoate (MNXM466) = pyruvate (MNXM23) + L-kynurenine (MNXM733142)
Mass and charge balanced.
Compounds:
- L-alanine (MNXM1105732; chebi:57972), C3H7NO2, charge 0, SMILES C[C@H]([NH3+])C(=O)[O-]
- 4-(2-aminophenyl)-2,4-dioxobutanoate (MNXM466; chebi:58147), C10H8NO4, charge -1, SMILES NC1=C(C(=O)CC(=O)C(=O)[O-])C=CC=C1
- pyruvate (MNXM23; chebi:15361), C3H3O3, charge -1, SMILES CC(=O)C(=O)[O-]
- L-kynurenine (MNXM733142; chebi:57959), C10H12N2O3, charge 0, SMILES NC1=CC=CC=C1C(=O)C[C@H]([NH3+])C(=O)[O-]

The same reaction in each source database:
- Rhea 65920: L-kynurenine + pyruvate = 4-(2-aminophenyl)-2,4-dioxobutanoate + L-alanine
